Pathway figure: The interactions of the AhR and a7nAChR with the TRYCAT and melatonergic pathways
Paper: Interactions of Tryptophan and Its Catabolites With Melatonin and the Alpha 7 Nicotinic Receptor in Central Nervous System and Psychiatric Disorders: Role of the Aryl Hydrocarbon Receptor and Direct Mitochondria Regulation. George Anderson, et al. Int J Tryptophan Res. 2017;10:1178646917691738. PMC5398327, F2
Possible Homo sapiens genes, matched automatically to the figure's text: AHR, IDO1, TDO2

Caption: The interactions of the AhR and a7nAChR with the TRYCAT and melatonergic pathways. Pro-inflammatory cytokines and chronic stress increase IDO and TDO, respectively, leading to TRYCAT induction, with differential effects on mitochondrial functioning. TRYCAT activation and stress-induced MAO, by decreasing serotonin availability, decrease melatonergic pathway activation. Increased KYNA may also compete with melatonin via the opposing regulation of the a7nAChR. AhR activation, via IDO induction, may positively feedback on TRYCAT synthesis, as well as decrease the availability of melatonin by increasing its metabolism. Some data indicate that the AhR decreases sirtuins, which may also be mediated by decreased melatonin. Both 3-OHK and 3-OH-ANA can modulate mitochondrial functioning. 3-OH-ANA indicates 3-hydroxyanthranillic acid; 3-OHK, 3-hydroxykynurenine; a7nAChR, alpha 7 nicotinic receptor; AhR, aryl hydrocarbon receptor; IDO, indoleamine 2,3-dioxygenase; KYNA, kynurenic acid; MAO, monoamine oxidase; TDO, tryptophan 2,3-dioxygenase; TRYCATs, tryptophan catabolites.
